Organism: Mesorhizobium japonicum (strain LMG 29417 / CECT 9101 / MAFF 303099) (Mesorhizobium loti (strain MAFF 303099))

Sub-pathway: L-tryptophan from chorismate
Step 2 of 5: Anthranilate phosphoribosyltransferase, gene trpD (mlr0614), UniProt Q98ME4, EC 2.4.2.18
  N-(5-phospho-beta-D-ribosyl)anthranilate + diphosphate = 5-phospho-alpha-D-ribose 1-diphosphate + anthranilate [RHEA:11768]
  Cofactors: Mg(2+)
  Evidence for the pathway: by sequence model
Step 3 of 5: N-(5'-phosphoribosyl)anthranilate isomerase, gene trpF (mlr5070), UniProt Q98CN8, EC 5.3.1.24
  N-(5-phospho-beta-D-ribosyl)anthranilate = 1-(2-carboxyphenylamino)-1-deoxy-D-ribulose 5-phosphate [RHEA:21540]
  Evidence for the pathway: by sequence model
Step 4 of 5: Indole-3-glycerol phosphate synthase, gene trpC (mlr0615), UniProt Q98ME3, EC 4.1.1.48
  1-(2-carboxyphenylamino)-1-deoxy-D-ribulose 5-phosphate + H(+) = (1S,2R)-1-C-(indol-3-yl)glycerol 3-phosphate + CO2 + H2O [RHEA:23476]
  Evidence for the pathway: by sequence model
Step 5 of 5: Tryptophan synthase alpha chain, gene trpA (mlr5073), UniProt Q98CN6, EC 4.2.1.20
  (1S,2R)-1-C-(indol-3-yl)glycerol 3-phosphate + L-serine = D-glyceraldehyde 3-phosphate + L-tryptophan + H2O [RHEA:10532]
  Evidence for the pathway: by sequence model
Step 5 of 5: Tryptophan synthase beta chain, gene trpB (mlr5071), UniProt Q98CN7, EC 4.2.1.20
  (1S,2R)-1-C-(indol-3-yl)glycerol 3-phosphate + L-serine = D-glyceraldehyde 3-phosphate + L-tryptophan + H2O [RHEA:10532]
  Cofactors: pyridoxal 5'-phosphate
  Evidence for the pathway: by sequence model

Pathway: L-tryptophan biosynthesis (amino-acid biosynthesis) in Mesorhizobium japonicum (strain LMG 29417 / CECT 9101 / MAFF 303099) (Mesorhizobium loti (strain MAFF 303099)).
